MNXR115478: oviductin

Reaction: egg glycoprotein Gp41 + C-terminal proteinogenic amino-acid residue = egg glycoprotein Gp43 + H2O
Not balanced or not checked.
Compounds:
- egg glycoprotein Gp41 (MNXM149037; metacycM:Egg-glycoprotein-Gp41)
- C-terminal proteinogenic amino-acid residue (MNXM729060; chebi:90782), C2H2NO2*2, charge -1, SMILES [*]N[C@@H]([*])C(=O)[O-]
- egg glycoprotein Gp43 (MNXM149038; metacycM:Egg-glycoprotein-Gp43)
- H2O (WATER; mnx:WATER), H2O, charge 0, SMILES [H]O[H]
EC numbers: 3.4.21.120 (oviductin)

The same reaction in each source database:
- MetaCyc 3.4.21.120-RXN: egg glycoprotein Gp43 + H2O => egg glycoprotein Gp41 + a peptide
